Organism: Schizosaccharomyces pombe (strain 972 / ATCC 24843) (Fission yeast)

Sub-pathway: biotin from 7,8-diaminononanoate
Step 2 of 2: Biotin synthase, gene bio2, UniProt O59778, EC 2.8.1.6
  (4R,5S)-dethiobiotin + (sulfur carrier)-SH + 2 reduced [2Fe-2S]-[ferredoxin] + 2 S-adenosyl-L-methionine => (sulfur carrier)-H + biotin + 2 5'-deoxyadenosine + 2 L-methionine + 2 oxidized [2Fe-2S]-[ferredoxin] [RHEA:22060] PMID:10525840
  Cofactors: [4Fe-4S] cluster, [2Fe-2S] cluster
  Function: Catalyzes the last step of biotin biosynthesis, the conversion of dethiobiotin to biotin.
  Evidence for the pathway: curator inference (PMID:10525840)

Pathway: biotin biosynthesis (cofactor biosynthesis) in Schizosaccharomyces pombe (strain 972 / ATCC 24843) (Fission yeast).
